Protocadherin alpha-5 (gene PCDHA5, UniProt Q9Y5H7, HMDBP07882, locus 5q31); also called PCDH-alpha-5

Organism: Homo sapiens
Location: Cell membrane; Single-pass type I membrane protein
General function: Involved in calcium ion binding
Specific function: Potential calcium-dependent cell-adhesion protein. May be involved in the establishment and maintenance of specific neuronal connections in the brain
Domains: Cadherin (PF00028), Cadherin_2 (PF08266)

Associated metabolites
Calcium

Gene Ontology
Component: cell part; membrane; plasma membrane
Function: ion binding; cation binding; metal ion binding; binding; calcium ion binding
Process: cellular process; cell adhesion; cell-cell adhesion; homophilic cell adhesion

References
PMID 15489334, PMID 15372022, PMID 10380929